Enzyme: MRE11A (MRE11 double strand break repair nuclease)
Species: Homo sapiens
Database: iPTMnet

Substrates (phosphorylation sites) (1):
- FANCD2 (FA complementation group D2): S222 (HPRD); PMID 12447395
